Pathway figure: Beginner’s Guide to O-GlcNAc: From Nutrient Sensitive Pathway Regulation to Its Impact on the Immune System
Paper: The Beginner’s Guide to O-GlcNAc: From Nutrient Sensitive Pathway Regulation to Its Impact on the Immune System. Michael P. Mannino, et al. Front Immunol. 2022;13:828648. PMC8841346, F1
Text mining of the figure suggests these Homo sapiens genes: GPI, OGT, OGA, NEUROD1

Caption: Depiction of the biosynthesis of UDP-GlcNAc and the effects conveyed on its substrates. UDP-GlcNAc is formed through the hexosamine biosynthetic pathway (HBP), combining several metabolites. O-GlcNAc cycling can modulate activity (CaMKII), stability (p53), and localization (NeuroD1) of its substrates.
